CDK11A
Type: protein
Organism: Homo sapiens
Identifier: Q9UQ88
Protein name: Cyclin-dependent kinase 11A

Curated causal relations that act on it:
GADD45A (Growth arrest and DNA damage-inducible protein GADD45 alpha) down-regulates the activity of CDK11A by binding.
  Evidence (PMID 26885618; Homo sapiens, HEK-293 cell): GADD45alpha inhibits CDK11p58 kinase activity We identified CDK11p58 as an interaction partner of GADD45α by co-immunoprecipitation analysis. We corroborated these data by co-immunoprecipitation in vitro translation assays, showing that all three members of the GADD45 family interact with CDK11p58.

GADD45B (Growth arrest and DNA damage-inducible protein GADD45 beta) down-regulates the activity of CDK11A by binding.
  Evidence (PMID 26885618; Homo sapiens, HEK-293 cell): Western blot analysis for SPDEF revealed that overexpression of GADD45α, β and γ prevents SPDEF degradation mediated by CDK11p58  We identified CDK11p58 as an interaction partner of GADD45α by co-immunoprecipitation analysis. We corroborated these data by co-immunoprecipitation in vitro translation assays, showing that all three members of the GADD45 family interact with CDK11p58.

GADD45G (Growth arrest and DNA damage-inducible protein GADD45 gamma) down-regulates the activity of CDK11A by binding.
  Evidence (PMID 26885618; Homo sapiens, HEK-293 cell): Western blot analysis for SPDEF revealed that overexpression of GADD45α, β and γ prevents SPDEF degradation mediated by CDK11p58  We identified CDK11p58 as an interaction partner of GADD45α by co-immunoprecipitation analysis. We corroborated these data by co-immunoprecipitation in vitro translation assays, showing that all three members of the GADD45 family interact with CDK11p58.